Pathway figure: Glycan processing in the secretory pathway
Paper: Crystal Structure and Functional Analyses of the Lectin Domain of Glucosidase II: Insights into Oligomannose Recognition. Linda J. Olson, et al. Biochemistry. 2015 Jul 7;54(26):4097-4111. PMC6202027, Figure 1

Caption: Glycan processing in the secretory pathway. (A) Role of glycosylation in the determination of protein fate in the ER and Golgi complex. A preassembled Glc3Man9GlcNAc2 (G3M9) is transferred by oligosaccharyltransferase (OST) from a dolichol-PP-glycan donor to a consensus sequence asparagine-X-serine/threonine (X can be any amino acid except proline) in a nascent polypeptide chain (red line). Glucosidase I (GI) removes the first glucose residue (residue n), producing a G2M9 glycan that is a substrate for malectin as well as glucosidase II (GII). GII catalyzes the hydrolysis of the second glucose (residue m), leaving G1M9 on the newly synthesized glycoprotein. The protein is then recognized by calnexin/calreticulin (CNX/CRT), which in turn recruits ERp57, a disulfide protein isomerase. GII cleaves the innermost glucose (residue l), making it a target for UDP-Glc:glycoprotein glucosyltransferase (UGGT), which may add residue l depending on the folding status of the glycoprotein. Throughout the folding process, proteins are also targets for ER mannosidases. Folded proteins (purple helix) shuttle to the ER–Golgi intermediate complex for subsequent vesicular transport, whereas non-native structures (orange scrambled lines) are reglucosylated by UGGT for recognition by the CNX/CRT cycle or further processed by mannosidases for removal by the endoplasmic reticulum-associated degradation (ERAD) pathway. (B) Structure of the glycan transferred to proteins during N-glycosylation. Individual hexose moieties are labeled a–n in the order of synthesis of the dolichol-PP-glycan. First and second cleavages by GII, the endo-β-N-acetylglucosaminidase H (Endo H) cleavage site, and arms A–C of the glycan are indicated.
